MNXR206335: reaction in the MetaNetX namespace

Reaction: 1,2-di-(7Z-tetradecenoyl)-sn-glycero-3-phospho-(1'-sn-glycerol) (MNXM1413267) + phosphate (MNXM9) = 1,2-di-(7Z-tetradecenoyl)-sn-glycero-3-phospho-(1'-sn-glycerol-3'-phosphate) (MNXM1413268) + H(+) (MNXM1) + H2O (WATER)
Mass and charge balanced.
Compounds:
- 1,2-di-(7Z-tetradecenoyl)-sn-glycero-3-phospho-(1'-sn-glycerol) (MNXM1413267; chebi:234298), C34H63O10P, charge 0, SMILES CCCCCC/C=C\CCCCCC(=O)OC[C@H](COP(=O)(O)OC[C@@H](O)CO)OC(=O)CCCCC/C=C\CCCCCC
- phosphate (MNXM9; chebi:43474), HO4P, charge -2, SMILES [H]OP(=O)([O-])[O-]
- 1,2-di-(7Z-tetradecenoyl)-sn-glycero-3-phospho-(1'-sn-glycerol-3'-phosphate) (MNXM1413268; chebi:234299), C34H61O13P2, charge -3, SMILES CCCCCC/C=C\CCCCCC(=O)OC[C@H](COP(=O)([O-])OC[C@@H](O)COP(=O)([O-])[O-])OC(=O)CCCCC/C=C\CCCCCC
- H(+) (MNXM1; mnx:PROTON), H, charge 1, SMILES [H+]
- H2O (WATER; mnx:WATER), H2O, charge 0, SMILES [H]O[H]

The same reaction in each source database:
- VMH PGPP141: Water + Phosphatidylglycerophosphate (ditetradec-7-enoyl, n-C14:1) => hydrogenphosphate + Phosphatidylglycerol (ditetradec-7-enoyl, n-C14:1)
